MNXR195177: laccase

Reaction: 3,3'-Dimethylbenzidine (MNXM35996) + O2 (MNXM735438) = Acceptor (MNXM8975) + 2 H2O (WATER)
Not balanced or not checked.
Compounds:
- 3,3'-Dimethylbenzidine (MNXM35996; chebi:34320), C14H16N2, charge 0, SMILES CC1=CC(C2=CC=C(N)C(C)=C2)=CC=C1N
- O2 (MNXM735438; chebi:15379), O2, charge 0, SMILES O=O
- Acceptor (MNXM8975; keggC:C00028)
- H2O (WATER; mnx:WATER), H2O, charge 0, SMILES [H]O[H]
EC numbers: 1.10.3.2 (laccase)

The same reaction in each source database:
- SABIO-RK 15793: O2 + 3,3'-Dimethylbenzidine = 2 H2O + Oxidized donor
